Pathway figure: MicroRNA biogenesis pathway genes polymorphisms and cancer risk: a systematic review and meta-analysis
Paper: MicroRNA biogenesis pathway genes polymorphisms and cancer risk: a systematic review and meta-analysis. Jieyu He, et al. PeerJ. 2016;4:e2706. PMC5147022, Figure 1
Automatic matches of the figure's words to Homo sapiens gene names (unchecked): AGO1, AGO4, AGO2, AGO3, DROSHA, DGCR8, RAN, DICER1

Caption: . MiRNA biogenesis pathway.
